Thiamine Monophosphate
Mus musculus, Comparative Toxicogenomics Database, MeSH D013833

Effects on cell and tissue processes:
- [Cadmium affects thiamine metabolic process] which results in decreased abundance of Thiamine Monophosphate, in Liver (PMID 39842396)
- [imidacloprid affects thiamine metabolic process] which results in decreased abundance of Thiamine Monophosphate, in Liver (PMID 39842396)
- [[imidacloprid co-treated with Cadmium] affects thiamine metabolic process] which results in decreased abundance of Thiamine Monophosphate, in Liver (PMID 39842396)
